Network: PTPRS interactions
KEGG network element N01947, Homo sapiens
Type: Reference

Definition:
(HSPG,PTPRF/D/S,NGL3,SALM3/5,TRKC,LRRTM4,SLITRK) == PTPRS -> (PPFIA,CASKIN+CASK,TRIO)

Steps:
1. (HSPG,PTPRF/D/S,NGL3,SALM3/5,TRKC,LRRTM4,SLITRK) (((SDC1, SDC2, SDC3, SDC4, GPC1, GPC2, GPC3, GPC4, GPC5, GPC6, HSPG2, AGRN, COL15A1, COL18A1), (PTPRF, PTPRD, PTPRS), LRRC4B, (LRFN4, LRFN5), NTRK3, LRRTM4, (SLITRK1, SLITRK2, SLITRK4, SLITRK5, SLITRK6))) forms a complex with PTPRS.
2. PTPRS activates (PPFIA,CASKIN+CASK,TRIO) ((PPFIA1, PPFIA2, PPFIA3, PPFIA4), (CASKIN1, CASKIN2+CASK), TRIO).

Genes:
  SDC1; syndecan 1 (GeneID 6382)
  SDC2; syndecan 2 (GeneID 6383)
  SDC3; syndecan 3 (GeneID 9672)
  SDC4; syndecan 4 (GeneID 6385)
  GPC1; glypican 1 (GeneID 2817)
  GPC2; glypican 2 (GeneID 221914)
  GPC3; glypican 3 (GeneID 2719)
  GPC4; glypican 4 (GeneID 2239)
  GPC5; glypican 5 (GeneID 2262)
  GPC6; glypican 6 (GeneID 10082)
  HSPG2; heparan sulfate proteoglycan 2 (GeneID 3339)
  AGRN; agrin (GeneID 375790)
  COL15A1; collagen type XV alpha 1 chain (GeneID 1306)
  COL18A1; collagen type XVIII alpha 1 chain (GeneID 80781)
  PTPRF; protein tyrosine phosphatase receptor type F (GeneID 5792)
  PTPRD; protein tyrosine phosphatase receptor type D (GeneID 5789)
  PTPRS; protein tyrosine phosphatase receptor type S (GeneID 5802)
  LRRC4B; leucine rich repeat containing 4B (GeneID 94030)
  LRFN4; leucine rich repeat and fibronectin type III domain containing 4 (GeneID 78999)
  LRFN5; leucine rich repeat and fibronectin type III domain containing 5 (GeneID 145581)
  NTRK3; neurotrophic receptor tyrosine kinase 3 (GeneID 4916)
  LRRTM4; leucine rich repeat transmembrane neuronal 4 (GeneID 80059)
  SLITRK1; SLIT and NTRK like family member 1 (GeneID 114798)
  SLITRK2; SLIT and NTRK like family member 2 (GeneID 84631)
  SLITRK4; SLIT and NTRK like family member 4 (GeneID 139065)
  SLITRK5; SLIT and NTRK like family member 5 (GeneID 26050)
  SLITRK6; SLIT and NTRK like family member 6 (GeneID 84189)
  PPFIA1; PPFI scaffold protein A1 (GeneID 8500)
  PPFIA2; PPFI scaffold protein A2 (GeneID 8499)
  PPFIA3; PPFI scaffold protein A3 (GeneID 8541)
  PPFIA4; PPFI scaffold protein A4 (GeneID 8497)
  CASKIN1; CASK interacting protein 1 (GeneID 57524)
  CASKIN2; CASK interacting protein 2 (GeneID 57513)
  CASK; calcium/calmodulin dependent serine protein kinase (GeneID 8573)
  TRIO; trio Rho guanine nucleotide exchange factor (GeneID 7204)

Network maps:
  IgSF CAM signaling (nt06546)

Pathways:
  IGSF CAM signaling (hsa04517)

References:
  Chagnon MJ et al. Functional significance of the LAR receptor protein tyrosine phosphatase family in development and diseases. Biochem Cell Biol 82:664-75 (2004) doi:10.1139/o04-120
  Cornejo F et al. LAR Receptor Tyrosine Phosphatase Family in Healthy and Diseased Brain. Front Cell Dev Biol 9:659951 (2021) doi:10.3389/fcell.2021.659951
  Takahashi H and Craig AM. Protein tyrosine phosphatases PTPdelta, PTPsigma, and LAR: presynaptic hubs for synapse organization. Trends Neurosci 36:522-34 (2013) doi:10.1016/j.tins.2013.06.002
  Pehkonen H et al. Liprins in oncogenic signaling and cancer cell adhesion. Oncogene 40:6406-6416 (2021) doi:10.1038/s41388-021-02048-1
  Um JW and Ko J. LAR-RPTPs: synaptic adhesion molecules that shape synapse development. Trends Cell Biol 23:465-75 (2013) doi:10.1016/j.tcb.2013.07.004
  Han KA et al. Emergent Synapse Organizers: LAR-RPTPs and Their Companions. Int Rev Cell Mol Biol 324:39-65 (2016) doi:10.1016/bs.ircmb.2016.01.002
